MNXR158975: Inner core lipid A biosynthesis

Reaction: 1000 Inner core oligosaccharide lipid A (Synechococcus elongatus 7942) (MNXM1093226) + 312.8 GDP (MNXM1103285) + 55.8 undecaprenyl diphosphate (MNXM1364680) = 86.5 KDO-lipid IV A (Synechococcus elongatus 7942) (MNXM1093264) + 55.8 Undecaprenyl-diphospho-N-acetylglucosamine-N-acetylmannosamine (MNXM1094418) + 312.8 GDP-L-fucose (MNXM1364175)
Not balanced or not checked.
Compounds:
- Inner core oligosaccharide lipid A (Synechococcus elongatus 7942) (MNXM1093226; biggM:icolipacy)
- GDP (MNXM1103285; chebi:58189), C10H12N5O11P2, charge -3, SMILES NC1=NC2=C(N=CN2[C@@H]2O[C@H](COP(=O)([O-])OP(=O)([O-])[O-])[C@@H](O)[C@H]2O)C(=O)N1
- undecaprenyl diphosphate (MNXM1364680; chebi:53042), C55H92O7P2, charge 0, SMILES CC(C)=CCCC(C)=CCCC(C)=CCCC(C)=CCCC(C)=CCCC(C)=CCCC(C)=CCCC(C)=CCCC(C)=CCCC(C)=CCCC(C)=CCOP(=O)(O)OP(=O)(O)O
- KDO-lipid IV A (Synechococcus elongatus 7942) (MNXM1093264; biggM:kdolipid4cy)
- Undecaprenyl-diphospho-N-acetylglucosamine-N-acetylmannosamine (MNXM1094418; biggM:unagam)
- GDP-L-fucose (MNXM1364175; chebi:17009), C16H25N5O15P2, charge 0, SMILES C[C@@H]1OC(OP(=O)(O)OP(=O)(O)OC[C@H]2O[C@@H](N3C=NC4=C3N=C(N)NC4=O)[C@H](O)[C@@H]2O)[C@@H](O)[C@H](O)[C@@H]1O

The same reaction in each source database:
- BiGG ICLIPAS (Inner core lipid A biosynthesis): 0.3128 GDP C10H12N5O11P2 + 0.0558 Undecaprenyl diphosphate + Inner core oligosaccharide lipid A (Synechococcus elongatus 7942) = 0.3128 GDP-L-fucose + 0.0865 KDO-lipid IV A (Synechococcus elongatus 7942) + 0.0558 Undecaprenyl-diphospho-N-acetylglucosamine-N-acetylmannosamine
